Pathway figure: Plasticity of myeloid-derived suppressor cells in cancer and cancer therapy
Paper: Plasticity of myeloid-derived suppressor cells in cancer and cancer therapy. JIAJIA LV, et al. Oncol Res. 2025;33(7). PMC12215559, F1
Text mining of the figure suggests these Homo sapiens genes: ARG1, STAT3, STAT1, NOS2

Caption: Function of myeloid-derived suppressor cells (MDSCs) in cancer immunosuppression. MDSCs play a pivotal role in the tumor microenvironment (TME) by suppressing effective immune cells such as Natural Killer cells (NK cells), M1 macrophages, and dendritic cells (DCs) and cooperating with other immunosuppressive cells, including Regulatory T cells (Tregs) and M2 macrophages, with T cells serving as the primary target. MDSCs suppress T cell activity through the following mechanisms: (1) depletion of amino acids, (2) secretion of cytokines that inhibit T cell proliferation and function: Polymorphonuclear MDSCs (PMN-MDSCs) primarily secrete reactive oxygen species (ROS) and arginase1 (ARG1), while monocytic MDSCs (M-MDSCs) secrete NO, ARG1, IL-10, and TGFβ, (3) expression of PD-L1, (4) activation of STAT3 and NF-κB signaling pathways, leading to the release of indoleamine 2,3-dioxygenase (IDO), which promotes the conversion of tryptophan to kynurenine, (5) promotion of nitric oxide (NO): Tumor-derived prostaglandin E2 (PGE2)-mediated induction of nuclear p50 nuclear factor κB (NF-κB) facilitates signal transducer and activator of transcription 1 (STAT1) binding to the regulatory regions of IFNγ-dependent genes, such as inducible nitric oxide synthase (Nos2), (6) upregulation of CD39/CD73, facilitating ATP dephosphorylation to adenosine. Adenosine can bind to A2A receptor (A2AR) and A2BR receptors on T cells, suppressing their activity and activating Tregs. Created with FigDraw
